EC 2.7.8.27: sphingomyelin synthase (BRENDA) (part 1 of 3)
KEGG pathways: Sphingolipid metabolism
MetaCyc pathways: sphingolipid biosynthesis (mammals); sphingomyelin metabolism

Protein in Homo sapiens: studied in [Vivekananda 2001, Albi 2005, Meng 2004, Luberto 1998, Tani 2009, Vacaru 2009, Ding 2008, Ternes 2009, Burns 2013, Zhao 2012, Qureshi 2010, Subathra 2011, Barcelo-Coblijn 2011, Piotto 2014]; SGMS1 (Q86VZ5), SGMS2 (Q8NHU3) [Huitema 2004, Tafesse 2006, Hu 2013]; SGMS1 (Q86VZ5) [Yamaoka 2004, Li 2015, Thomaseth 2013, Hsiao 2013]; isozyme SMS2 [Hailemariam 2008]; isozyme SMS1 [Separovic 2007, Separovic 2008]; isozymes SMS1 and SMS2 [Villani 2008, Li 2007, Tafesse 2007]; SGMS1 (Q86VZ5), SGMS2 (Q8NHU3) (SGMS1 (Q86VZ5): SMS1; isozyme SMS1; SGMS2 (Q8NHU3): SMS2; isozyme SMS2) [Yeang 2008]; gene SMS1 encoding isozyme SMS1 [Jin 2008]; SGMS1 (Q86VZ5), SGMS2 (Q8NHU3) (SGMS1 (Q86VZ5): isoform SMS1; SGMS2 (Q8NHU3): isoform SMS2) [Chen 2013]; SGMS1 (Q86VZ5) (isoform SMS1) [Yeang 2011]; SGMS1 (Q86VZ5), SGMS2 (Q8NHU3) (SGMS1 (Q86VZ5): isoform SGMS1; SGMS2 (Q8NHU3): isoform SGMS2) [Yukawa 2020, Adachi 2017]; SGMS2 (Q8NHU3) [Li 2019, Zhang 2018, Gong 2016, Li 2020]
Reaction and mechanism in Homo sapiens: a ceramide + a phosphatidylcholine = a sphingomyelin + a 1,2-diacyl-sn-glycerol (positive feedback mechanism from the products to the reactants, in vivo via protein kinase D and the ceramide transfer protein CERT, modeling) [Thomaseth 2013]
Natural substrates and products in Homo sapiens: ceramide + phosphatidylcholine -> sphingomyelin + 1,2-diacyl-sn-glycerol (the enzyme restores homeostasis between sphingomyelin and ceramide pools) [Vivekananda 2001]; SMS2 regulates sphingomyelin levels in plasma membrane and lipid rafts and has a potential to regulate NFkappaB activation, via multiple mechanisms, overview [Hailemariam 2008]; SMS1 suppresses ceramide production and apoptosis post-photodamage [Separovic 2007]; sphingomyelin synthases regulate production of diacylglycerol at the Golgi apparatus. Downregulation or up-regulation of SMS1 or SMS2 reduces or enhances de novo synthesis of sphingomyelin, pathway regulation, overview [Villani 2008]; sphingomyelin plays a very important role both in cell membrane formation, inhibition of sphingomyelin synthase affects intracellular sphingomyelin accumulation and plasma membrane lipid organization, overview [Li 2007]; sphingomyelin synthase sits at the crossroads of sphingomyelin, ceramide, and diacylglycerol metabolism. It utilizes ceramide and phosphatidylcholine as substrates to produce sphingomyelin and diacylglycerol, thereby regulating lipid messengers which play a role in cell survival and apoptosis [Yeang 2008]; SMS1 converts de novo ceramide into sphingomyelin, overview [Separovic 2008]; membrane sphingomyelin is a key component of lipid rafts involved in TCR signal transduction, physiological functions of sphingomyelin, overview [Jin 2008]; both sphingomyelin synthases SMS1 and SMS2 are required for sphingomyelin homeostasis and growth in human HeLa cells, sphingomyelin synthesis plays a critical role in cell growth and survival, overview [Tafesse 2007]; ceramide + phosphatidylcholine -> sphingomyelin + 1,2-diacyl-sn-glycerol [Tani 2009]; phosphatidylcholine + ceramide -> sphingomyelin + 1,2-diacyl-sn-glycerol [Chen 2013]; a ceramide + a phosphatidylcholine -> a sphingomyelin + a 1,2-diacyl-sn-glycerol [Li 2015, Hsiao 2013]; a ceramide + a phosphatidylcholine <=> a sphingomyelin + a 1,2-diacyl-sn-glycerol [Thomaseth 2013]
Substrates and products in Homo sapiens: ceramide + phosphatidylcholine -> sphingomyelin + 1,2-diacyl-sn-glycerol [Vivekananda 2001, Ding 2008, Ternes 2009]; phosphatidylcholine + C6-ceramide -> ? [Separovic 2007, Villani 2008, Separovic 2008]; phosphatidylcholine + C6-NBD-ceramide -> ? (i.e. N-[6-[(7-nitro-2-1,3-benzoxadiazol-4-yl)amino]hexanoyl]-D-erythro-sphingosine, the fluorogenic derivative of C6-ceramide) [Separovic 2007, Villani 2008, Separovic 2008, Jin 2008, Tafesse 2007]; L-alpha-phosphatidylcholine + N-(6-[(7-nitro-benz-2-oxa-1,3-diazo-4-yl)amino]caproyl)-ceramide -> ? (i.e. NBD-C6-ceramide) [Li 2007]; L-alpha-phosphatidylcholine + NBD-C6-ceramide -> ? (i.e. N-(6-[(7-nitro-benz-2-oxa-1,3-diazo-4-yl)amino]caproyl)-ceramide) [Yeang 2008]; SMSr proteins display ceramide phosphoethanolamine synthase activity, SMSr produces only trace amounts of ceramide phosphoethanolamine, i.e., 300fold less than SMS1-derived sphingomyelin [Vacaru 2009]; sphingomyelin synthase SMS2 displays dual activity as ceramide phosphoethanolamine synthase [Ternes 2009]; phosphatidylcholine + C6-ceramide -> C6-sphingomyelin + 1,2-diacyl-sn-glycerol [Chen 2013, Barcelo-Coblijn 2011]; phosphatidylcholine + C8-ceramide -> C7-sphingomyelin + 1,2-diacyl-sn-glycerol [Chen 2013]; phosphatidylcholine + ceramide -> sphingomyelin + 1,2-diacyl-sn-glycerol [Burns 2013, Yeang 2011, Subathra 2011]; a ceramide + a phosphatidylcholine -> a sphingomyelin + a 1,2-diacyl-sn-glycerol (substrate C6-NBD-ceramide, molecular docking studies and interaction modes of phosphatidylcholine with the active site of SMS1, overview; product: detection and quantifcation of C6-NBD-sphingomyelin by HPLC using the reversed-phase C18 column and an isocratic elution with methanol/water/trifluoroacetic acid (89:11:0.1 (v/v))) [Li 2015]; sphingomyelin measurement via a four-step enzymatic process involving sphingomyelinase and histochemic detection [Hsiao 2013]; C17-ceramide + 1,2-dimyristoyl-rac-glycero-3-phosphocholine -> C17-sphingomyelin + 1,2-dimyristoyl-rac-glycerol [Adachi 2017]
Metals and ions in Homo sapiens: Mg2+ [Tafesse 2007]; Mn2+ [Tafesse 2007]
Activators (+) in Homo sapiens: 2-hydroxyoleic acid (enzyme activity is 3.6fold higher than in untreated cells after 24 h of treatment with 0.2 mM 2-hydroxyoleic acid. Activity increases 85% after 5 min of treatment) [Barcelo-Coblijn 2011]; (S)-2-hydroxyoleic acid (a complex dual mechanism of action of 2-hydroxyoleic acid (2OHOA) as potent anti-tumor compound used in membrane lipid therapy (MLT). Only the S-enantiomer is able to activate enzyme SMS in human glioma U118 cells. The anti-tumor efficacy of the S-enantiomer is greater than that of the R-enantiomer, as the former can act through both membrane lipid therapy mechanisms, type-1 and type-2 MLT approaches. Molecular dynamics study indicates that both enantiomers interact similarly with lipid bilayers, molecular dynamics simulation, overview) [Piotto 2014]
Inhibitors (-) in Homo sapiens: ceramide [Vivekananda 2001]; sphingosine [Vivekananda 2001]; tumor necrosis factor-alpha [Vivekananda 2001]; tricyclodecan-9-yl-xanthogenate (i.e. D609; i.e. D609) [Huitema 2004]; tricyclodecan-9-yl-xanthogenate (sphingomyelin synthase is a potential target for tricyclodecan-9-yl-xanthogenate (D609) and inhibition of sphingomyelin synthase may contribute to D609-induced cell death via modulation of the cellular levels of ceramide and diacylglycerol) [Meng 2004]; tricyclodecan-9-yl-xanthogenate (i.e. D609) [Luberto 1998, Hsiao 2013]; photosensitizer Pc 4, PDT, induces inhibition of SMS in Jurkat cells [Separovic 2007]; potassium tricyclodecan-9-yl-xanthogenate (i.e. D609, decreases enzyme activity an sphingomyelin levels in different human cell lines in vivo) [Li 2007]; lysenin (is a sphingomyelin-directed cytolysin purified from the earthworm, which specifically binds to membrane sphingomyelin and induces pore formation in the plasma membrane and subsequent cell death) [Jin 2008]; D609 [Chen 2013, Burns 2013, Qureshi 2010, Subathra 2011]; D609 (complete in inhibition at 0.35 mM) [Barcelo-Coblijn 2011]; 2-(2-(benzyloxy)phenyl)-2-(phenylamino) acetonitrile [Li 2015]; 2-(4-(N-phenethylsulfamoyl)phenoxy)-N-(2-(trifluoromethoxy)phenyl)acetamide [Li 2015]; 2-(4-(N-phenethylsulfamoyl)phenoxy)-N-(o-tolyl)acetamide [Li 2015]; 2-(4-(N-phenethylsulfamoyl)phenoxy)-N-phenylacetamide [Li 2015]; 4-(2-((4-chlorobenzyl)amino)-2-oxoethoxy)-N-(pyridin-4-yl)benzamide [Li 2015]; 4-(2-((4-chlorobenzyl)amino)-2-oxoethoxy)-N-phenethylbenzamide [Li 2015]; structure-based virtual screening, synthesis and biological evaluation of 2-(4-(N-phenethylsulfamoyl)phenoxy)acetamides (SAPAs) as sphingomyelin synthase 1 inhibitors, molecular docking studies and interaction modes of SMS1 inhibitors with the active site of SMS1, overview [Li 2015]; N-(2-cyanophenyl)-2-(4-(N-phenethylsulfamoyl)phenoxy)acetamide [Li 2015]; N-(2-methoxyphenyl)-2-(4-(N-phenethylsulfamoyl)phenoxy)acetamide [Li 2015]; N-(2-nitrophenyl)-2-(4-(N-phenethylsulfamoyl)phenoxy)acetamide [Li 2015]; N-(3-fluorobenzyl)-2-(4-(N-phenethylsulfamoyl)phenoxy)acetamide [Li 2015]; N-(3-methoxyphenyl)-2-(4-(N-phenethylsulfamoyl)phenoxy)acetamide [Li 2015]; N-(4-bromobenzyl)-2-(4-(N-phenethylsulfamoyl)phenoxy)acetamide [Li 2015]; N-(4-chlorobenzyl)-2-(4-(N-(3-phenylpropyl)sulfamoyl)phenoxy)acetamide [Li 2015]; N-(4-chlorobenzyl)-2-(4-(N-(4-chlorobenzyl)sulfamoyl)phenoxy)acetamide [Li 2015]; N-(4-chlorobenzyl)-2-(4-(N-phenethylsulfamoyl)phenoxy)acetamide [Li 2015]
Inhibitors (-) in Homo sapiens: N-(4-chlorobenzyl)-2-(4-(N-phenylsulfamoyl)phenoxy)acetamide [Li 2015]; N-(4-chlorophenyl)-2-(4-(N-phenethylsulfamoyl)phenoxy)acetamide [Li 2015]; N-(4-fluoro-2-methoxyphenyl)-2-(4-(N-phenethylsulfamoyl)phenoxy)acetamide [Li 2015]; N-(4-fluorobenzyl)-2-(4-(N-phenethylsulfamoyl)phenoxy)acetamide [Li 2015]; N-(4-fluorophenyl)-2-(4-(N-phenethylsulfamoyl)phenoxy)acetamide [Li 2015]; N-(4-methoxybenzyl)-2-(4-(N-phenethylsulfamoyl)phenoxy)acetamide [Li 2015]; N-(4-methoxyphenyl)-2-(4-(N-phenethylsulfamoyl)phenoxy)acetamide [Li 2015]; N-benzyl-2-(4-(N-phenethylsulfamoyl)phenoxy)acetamide [Li 2015]; N-phenethyl-2-(4-(N-phenethylsulfamoyl)phenoxy)acetamide [Li 2015]; tricyclodecan-9-yl-xanthogenate [Li 2015]; 1-methylcyclopropyl 4-(3-((3-((3,5-bis(trifluoromethyl)benzyl)(methyl)carbamoyl)-1-methyl-2-oxo-1,2-dihydro-1,8-naphthyridin-4-yl)oxy)propyl)piperidine-1-carboxylate (inhibitor of isoform SGMS2 with good selectivity against SGMS1) [Yukawa 2020]; 1-methylcyclopropyl 4-(3-((3-((3-methoxy-5-(trifluoromethyl)benzyl)(methyl)carbamoyl)-1-methyl-2-oxo-1,2-dihydro-1,8-naphthyridin-4-yl)oxy)propyl)piperidine-1-carboxylate (inhibitor of isoform SGMS2 with good selectivity against SGMS1; potent and selective inhibitor of isoform SGMS2. A repeated treatment in mice leads to significant reduction in hepatic sphingomyelin levels) [Yukawa 2020]; 4-(3-((3-((3,5-bis(trifluoromethyl)benzyl)(methyl)carbamoyl)-1-methyl-2-oxo-1,2-dihydroquinolin-4-yl)oxy)propyl)piperidine-1-carboxylate (inhibitor of isoform SGMS2 with good selectivity against SGMS1) [Yukawa 2020]; 4-(3-(benzyloxy)pyrrolidin-1-yl)-N-(3,5-bis(trifluoromethyl)benzyl)-N,1-dimethyl-2-oxo-1,2-dihydroquinoline-3-carboxamide (inhibitor of isoform SGMS2 with good selectivity against SGMS1) [Yukawa 2020]; N-(3,5-bis(trifluoromethyl)benzyl)-N,1-dimethyl-2-oxo-4-(4,4,4-trifluorobutoxy)-1,2-dihydroquinoline-3-carboxamide (inhibitor of isoform SGMS2 with good selectivity against SGMS1) [Yukawa 2020]; tert-butyl 4-(3-((3-((3,5-dimethoxybenzyl)(methyl)carbamoyl)-1-methyl-2-oxo-1,2-dihydro-1,8-naphthyridin-4-yl)oxy)propyl)piperidine-1-carboxylate (inhibitor of isoform SGMS2 with good selectivity against SGMS1) [Yukawa 2020]; tert-butyl 4-(3-((3-((3,5-dimethoxybenzyl)(methyl)carbamoyl)-1-methyl-2-oxo-1,2-dihydroquinolin-4-yl)oxy)propyl)piperidine-1-carboxylate (inhibitor of isoform SGMS2 with good selectivity against SGMS1) [Yukawa 2020]; 1-methylcyclopropyl 4-(3-((3-((3,5-bis(trifluoromethyl)benzyl)(methyl)carbamoyl)-1-methyl-2-oxo-1,2-dihydroquinolin-4-yl)oxy)propyl)piperidine-1-carboxylate (150fold selectivity for isoform SGMS2 over SGMS1; 150fold selectivity for isoform SGMS2 over SGMS1. The interaction with SGMS2 requires the presence of the amino acids S227 and H229, which are located in the catalytic domain of SMS2) [Adachi 2017]
Inhibitors (-) in Homo sapiens: N-(3,5-bis(trifluoromethyl)benzyl)-N,1-dimethyl-2-oxo-4-((2-phenylpyridin-4-yl)methoxy)-1,2-dihydroquinoline-3-carboxamide (880fold selectivity for isoform SGMS2 over SGMS1; 880fold selectivity for isoform SGMS2 over SGMS1) [Adachi 2017]; N-(3,5-bis(trifluoromethyl)benzyl)-N,1-dimethyl-2-oxo-4-(pyrrolidin-1-yl)-1,2-dihydroquinoline-3-carboxamide (more than 100fold selectivity for isoform SGMS2 over SGMS1; more than 100fold selectivity for isoform SGMS2 over SGMS1) [Adachi 2017]; tricyclodecane-9-yl xanthogenate (i.e. D609; i.e. D609) [Adachi 2017]; 2-((2,5-dichlorobenzyl)oxy)-N-(pyridin-3-yl)benzamide [Li 2019]; 2-((2,5-dimethoxybenzyl)oxy)-N-(pyridin-3-yl)benzamide [Li 2019]; 2-((2,6-dichlorobenzyl)oxy)-N-(pyridin-3-yl)benzamide [Li 2019]; 2-((2,6-dimethylbenzyl)oxy)-N-(pyridin-3-yl)benzamide [Li 2019]; 2-((2-((5-chloropentyl)oxy)benzyl)oxy)-N-(pyridin-3-yl)benzamide [Li 2019]; 2-((2-((6-chlorohexyl)oxy)benzyl)oxy)-N-(pyridin-3-yl)benzamide [Li 2019]; 2-((2-(4-chlorobutoxy)benzyl)oxy)-N-(pyridin-3-yl)benzamide [Li 2019]; 2-((2-chloro-5-fluorobenzyl)oxy)-N-(pyridin-3-yl)benzamide [Li 2019]; 2-((2-chloro-6-fluorobenzyl)oxy)-N-(pyridin-3-yl)benzamide [Li 2019]; 2-((2-chlorobenzyl)oxy)-N-(pyridin-3-yl)benzamide [Li 2019]; 2-((2-ethylbenzyl)oxy)-N-(pyridin-3-yl)benzamide (selectivity ratio is more than 1400fold for purified isoform SGMS2 over SGMS1. The compound dose-dependently diminishes apoB secretion from Huh7 cells, and significantly reduces the SGMS activity and increases cholesterol efflux from macrophages. It inhibits the secretion of LPS-mediated pro-inflammatory cytokine and chemokine in macrophages. In C57BL/6J mice, the compound is orally efficacious.) [Li 2019]; 2-((2-fluorobenzyl)oxy)-N-(pyridin-3-yl)benzamide [Li 2019]; 2-((2-methylbenzyl)oxy)-N-(pyridin-3-yl)benzamide [Li 2019]; 2-((3-chloro-2-fluorobenzyl)oxy)-N-(pyridin-3-yl)benzamide [Li 2019]; 2-((3-chloro-2-methylbenzyl)oxy)-N-(pyridin-3-yl)benzamide [Li 2019]; 2-((3-chlorobenzyl)oxy)-N-(pyridin-3-yl)benzamide [Li 2019]; 2-((3-fluorobenzyl)oxy)-N-(pyridin-3-yl)benzamide [Li 2019]; 2-((5-chloro-2-(2-methoxyethoxy)benzyl)oxy)-N-(pyridin-3-yl)benzamide [Li 2019]; 2-((5-chloro-2-(3-methoxypropoxy)benzyl)oxy)-N-(pyridin-3-yl)benzamide [Li 2019]; 2-((5-chloro-2-(heptyloxy)benzyl)oxy)-N-(pyridin-3-yl)benzamide [Li 2019]; 2-((5-chloro-2-(hexyloxy)benzyl)oxy)-N-(pyridin-3-yl)benzamide [Li 2019]; 2-((5-chloro-2-methoxybenzyl)oxy)-N-(pyridin-3-yl)benzamide [Li 2019]; 2-((5-chloro-2-methylbenzyl)oxy)-N-(pyridin-3-yl)benzamide [Li 2019]
Inhibitors (-) in Homo sapiens: 2-((5-fluoro-2-methylbenzyl)oxy)-N-(pyridin-3-yl)benzamide [Li 2019]; 2-(benzyloxy)-N-(pyridin-2-yl)benzamide [Li 2019]; 2-(benzyloxy)-N-(pyridin-3-yl)benzamide [Li 2019]; 2-[2-[(2-methylphenyl)methoxy]phenyl][1,3]oxazolo[5,4-b]pyridine [Li 2019]; N-(pyridin-3-yl)-2-((2-(trifluoromethyl)benzyl)oxy)benzamide [Li 2019]; N-[(4-bromophenyl)methyl]-2-[4-[(2-phenylethyl)sulfamoyl]phenoxy]acetamide [Li 2019]; 2-[[2-((5-(3-(2-amino-2-oxoethyl)-5-methoxy-2-methyl-1H-indol-1-yl)pentyl)oxy)benzyl]oxy]-N-(pyridin-3-yl)benzamide (compound shows dual activity against both phospholipase A2 and sphingomyelin synthase) [Gong 2016]; 2-[[2-((6-(3-(2-amino-2-oxoethyl)-5-methoxy-2-methyl-1H-indol-1-yl)hexyl)oxy)benzyl]oxy]-N-(pyridin-3-yl)benzamide [Gong 2016]; 2-[[2-(3-(3-(2-amino-2-oxoethyl)-5-methoxy-2-methyl-1H-indol-1-yl)propoxy)benzyl]oxy]-N-(pyridin-3-yl)benzamide [Gong 2016]; 2-[[2-(4-(3-(2-amino-2-oxoethyl)-5-methoxy-2-methyl-1H-indol-1-yl)butoxy)benzyl]oxy]-N-(pyridin-3-yl)benzamide [Gong 2016]; design of dual inhibitors of secretory phospholipase A2 and sphingomyelin synthase by linking or fusing sphingomyelin synthase inhibitor fragment Ly18 (N-pyridine-3-amide moiety) with phospholipase A2 inhibitor fragment (indole-3-acetamide structure) by 3-6 carbon chain [Gong 2016]
IC50 in Homo sapiens: 0.622 mM for D609 (isoform SMS1, in 50 mM TrisHCl (pH 7.4), at 22°C) [Chen 2013]; 1.065 mM for D609 (isoform SMS2, in 50 mM TrisHCl (pH 7.4), at 22°C) [Chen 2013]; 0.0021 mM for N-(4-bromobenzyl)-2-(4-(N-phenethylsulfamoyl)phenoxy)acetamide (pH 7.4, 37°C) [Li 2015]; 0.0052 mM for N-(4-chlorobenzyl)-2-(4-(N-phenethylsulfamoyl)phenoxy)acetamide (pH 7.4, 37°C) [Li 2015]; 0.0059 mM for N-(4-methoxybenzyl)-2-(4-(N-phenethylsulfamoyl)phenoxy)acetamide (pH 7.4, 37°C) [Li 2015]; 0.0066 mM for N-(4-chlorophenyl)-2-(4-(N-phenethylsulfamoyl)phenoxy)acetamide (pH 7.4, 37°C) [Li 2015]; 0.0081 mM for N-(4-fluorobenzyl)-2-(4-(N-phenethylsulfamoyl)phenoxy)acetamide (pH 7.4, 37°C) [Li 2015]; 0.0092 mM for N-(3-methoxyphenyl)-2-(4-(N-phenethylsulfamoyl)phenoxy)acetamide (pH 7.4, 37°C) [Li 2015]; 0.0105 mM for N-(4-fluorophenyl)-2-(4-(N-phenethylsulfamoyl)phenoxy)acetamide (pH 7.4, 37°C) [Li 2015]; 0.0142 mM for N-(2-methoxyphenyl)-2-(4-(N-phenethylsulfamoyl)phenoxy)acetamide (pH 7.4, 37°C) [Li 2015]; 0.0147 mM for 2-(4-(N-phenethylsulfamoyl)phenoxy)-N-phenylacetamide (pH 7.4, 37°C) [Li 2015]; 0.0156 mM for N-(3-fluorobenzyl)-2-(4-(N-phenethylsulfamoyl)phenoxy)acetamide (pH 7.4, 37°C) [Li 2015]; 0.0231 mM for N-benzyl-2-(4-(N-phenethylsulfamoyl)phenoxy)acetamide (pH 7.4, 37°C) [Li 2015]; 0.025 mM for 2-(2-(benzyloxy)phenyl)-2-(phenylamino) acetonitrile (pH 7.4, 37°C) [Li 2015]; 0.05 mM for N-(4-chlorobenzyl)-2-(4-(N-(4-chlorobenzyl)sulfamoyl)phenoxy)acetamide (pH 7.4, 37°C) [Li 2015]; 0.05 mM for N-phenethyl-2-(4-(N-phenethylsulfamoyl)phenoxy)acetamide (pH 7.4, 37°C) [Li 2015]; 0.05 mM for N-(4-methoxyphenyl)-2-(4-(N-phenethylsulfamoyl)phenoxy)acetamide (pH 7.4, 37°C) [Li 2015]; 0.1 mM for 4-(2-((4-chlorobenzyl)amino)-2-oxoethoxy)-N-phenethylbenzamide (pH 7.4, 37°C) [Li 2015]; 0.1 mM for 4-(2-((4-chlorobenzyl)amino)-2-oxoethoxy)-N-(pyridin-4-yl)benzamide (pH 7.4, 37°C) [Li 2015]; 0.1 mM for N-(4-chlorobenzyl)-2-(4-(N-(3-phenylpropyl)sulfamoyl)phenoxy)acetamide (pH 7.4, 37°C) [Li 2015]; 0.1 mM for N-(4-chlorobenzyl)-2-(4-(N-phenylsulfamoyl)phenoxy)acetamide (pH 7.4, 37°C) [Li 2015]; 0.1 mM for 2-(4-(N-phenethylsulfamoyl)phenoxy)-N-(o-tolyl)acetamide (pH 7.4, 37°C) [Li 2015]; 0.1 mM for N-(2-nitrophenyl)-2-(4-(N-phenethylsulfamoyl)phenoxy)acetamide (pH 7.4, 37°C) [Li 2015]; 0.1 mM for N-(2-cyanophenyl)-2-(4-(N-phenethylsulfamoyl)phenoxy)acetamide (pH 7.4, 37°C) [Li 2015]; 0.1 mM for 2-(4-(N-phenethylsulfamoyl)phenoxy)-N-(2-(trifluoromethoxy)phenyl)acetamide (pH 7.4, 37°C) [Li 2015]
IC50 in Homo sapiens: 0.1 mM for N-(4-fluoro-2-methoxyphenyl)-2-(4-(N-phenethylsulfamoyl)phenoxy)acetamide (pH 7.4, 37°C) [Li 2015]; 0.219 mM for tricyclodecan-9-yl-xanthogenate (pH 7.4, 37°C) [Li 2015]; 0.00003 mM for 4-(3-((3-((3,5-bis(trifluoromethyl)benzyl)(methyl)carbamoyl)-1-methyl-2-oxo-1,2-dihydroquinolin-4-yl)oxy)propyl)piperidine-1-carboxylate (pH 7.5, 23°C) [Yukawa 2020]; 0.000045 mM for 1-methylcyclopropyl 4-(3-((3-((3-methoxy-5-(trifluoromethyl)benzyl)(methyl)carbamoyl)-1-methyl-2-oxo-1,2-dihydro-1,8-naphthyridin-4-yl)oxy)propyl)piperidine-1-carboxylate (pH 7.5, 23°C) [Yukawa 2020]; 0.000047 mM for 1-methylcyclopropyl 4-(3-((3-((3,5-bis(trifluoromethyl)benzyl)(methyl)carbamoyl)-1-methyl-2-oxo-1,2-dihydro-1,8-naphthyridin-4-yl)oxy)propyl)piperidine-1-carboxylate (pH 7.5, 23°C) [Yukawa 2020]; 0.000091 mM for tert-butyl 4-(3-((3-((3,5-dimethoxybenzyl)(methyl)carbamoyl)-1-methyl-2-oxo-1,2-dihydroquinolin-4-yl)oxy)propyl)piperidine-1-carboxylate (pH 7.5, 23°C) [Yukawa 2020]; 0.00012 mM for N-(3,5-bis(trifluoromethyl)benzyl)-N,1-dimethyl-2-oxo-4-(4,4,4-trifluorobutoxy)-1,2-dihydroquinoline-3-carboxamide (pH 7.5, 23°C) [Yukawa 2020]; 0.00013 mM for tert-butyl 4-(3-((3-((3,5-dimethoxybenzyl)(methyl)carbamoyl)-1-methyl-2-oxo-1,2-dihydro-1,8-naphthyridin-4-yl)oxy)propyl)piperidine-1-carboxylate (pH 7.5, 23°C) [Yukawa 2020]; 0.00061 mM for 4-(3-(benzyloxy)pyrrolidin-1-yl)-N-(3,5-bis(trifluoromethyl)benzyl)-N,1-dimethyl-2-oxo-1,2-dihydroquinoline-3-carboxamide (pH 7.5, 23°C) [Yukawa 2020]; 0.00085 mM for 1-methylcyclopropyl 4-(3-((3-((3,5-bis(trifluoromethyl)benzyl)(methyl)carbamoyl)-1-methyl-2-oxo-1,2-dihydro-1,8-naphthyridin-4-yl)oxy)propyl)piperidine-1-carboxylate (pH 7.5, 23°C) [Yukawa 2020]; 0.0024 mM for 1-methylcyclopropyl 4-(3-((3-((3-methoxy-5-(trifluoromethyl)benzyl)(methyl)carbamoyl)-1-methyl-2-oxo-1,2-dihydro-1,8-naphthyridin-4-yl)oxy)propyl)piperidine-1-carboxylate (pH 7.5, 23°C) [Yukawa 2020]; 0.0034 mM for 4-(3-((3-((3,5-bis(trifluoromethyl)benzyl)(methyl)carbamoyl)-1-methyl-2-oxo-1,2-dihydroquinolin-4-yl)oxy)propyl)piperidine-1-carboxylate (pH 7.5, 23°C) [Yukawa 2020]; 0.01 mM for tert-butyl 4-(3-((3-((3,5-dimethoxybenzyl)(methyl)carbamoyl)-1-methyl-2-oxo-1,2-dihydro-1,8-naphthyridin-4-yl)oxy)propyl)piperidine-1-carboxylate (pH 7.5, 23°C) [Yukawa 2020]; 0.015 mM for 4-(3-(benzyloxy)pyrrolidin-1-yl)-N-(3,5-bis(trifluoromethyl)benzyl)-N,1-dimethyl-2-oxo-1,2-dihydroquinoline-3-carboxamide (pH 7.5, 23°C) [Yukawa 2020]; 0.019 mM for tert-butyl 4-(3-((3-((3,5-dimethoxybenzyl)(methyl)carbamoyl)-1-methyl-2-oxo-1,2-dihydroquinolin-4-yl)oxy)propyl)piperidine-1-carboxylate (pH 7.5, 23°C) [Yukawa 2020]
IC50 in Homo sapiens: 0.025 mM for N-(3,5-bis(trifluoromethyl)benzyl)-N,1-dimethyl-2-oxo-4-(4,4,4-trifluorobutoxy)-1,2-dihydroquinoline-3-carboxamide (pH 7.5, 23°C) [Yukawa 2020]; 0.0000065 mM for 1-methylcyclopropyl 4-(3-((3-((3,5-bis(trifluoromethyl)benzyl)(methyl)carbamoyl)-1-methyl-2-oxo-1,2-dihydroquinolin-4-yl)oxy)propyl)piperidine-1-carboxylate (pH 7.5, 23°C) [Adachi 2017]; 0.000016 mM for N-(3,5-bis(trifluoromethyl)benzyl)-N,1-dimethyl-2-oxo-4-((2-phenylpyridin-4-yl)methoxy)-1,2-dihydroquinoline-3-carboxamide (pH 7.5, 23°C) [Adachi 2017]; 0.00095 mM for N-(3,5-bis(trifluoromethyl)benzyl)-N,1-dimethyl-2-oxo-4-(pyrrolidin-1-yl)-1,2-dihydroquinoline-3-carboxamide (pH 7.5, 23°C) [Adachi 2017]; 0.001 mM for 1-methylcyclopropyl 4-(3-((3-((3,5-bis(trifluoromethyl)benzyl)(methyl)carbamoyl)-1-methyl-2-oxo-1,2-dihydroquinolin-4-yl)oxy)propyl)piperidine-1-carboxylate (pH 7.5, 23°C) [Adachi 2017]; 0.014 mM for N-(3,5-bis(trifluoromethyl)benzyl)-N,1-dimethyl-2-oxo-4-((2-phenylpyridin-4-yl)methoxy)-1,2-dihydroquinoline-3-carboxamide (pH 7.5, 23°C) [Adachi 2017]; 0.056 mM for tricyclodecane-9-yl xanthogenate (pH 7.5, 23°C) [Adachi 2017]; 0.00043 mM for 2-((5-chloro-2-(heptyloxy)benzyl)oxy)-N-(pyridin-3-yl)benzamide (pH 7.4, 37°C) [Li 2019]; 0.00047 mM for 2-((2-((6-chlorohexyl)oxy)benzyl)oxy)-N-(pyridin-3-yl)benzamide (pH 7.4, 37°C) [Li 2019]; 0.00052 mM for 2-((5-chloro-2-(hexyloxy)benzyl)oxy)-N-(pyridin-3-yl)benzamide (pH 7.4, 37°C) [Li 2019]; 0.00067 mM for 2-((2-((5-chloropentyl)oxy)benzyl)oxy)-N-(pyridin-3-yl)benzamide (pH 7.4, 37°C) [Li 2019]; 0.00067 mM for 2-((5-chloro-2-methoxybenzyl)oxy)-N-(pyridin-3-yl)benzamide (pH 7.4, 37°C) [Li 2019]; 0.00069 mM for 2-((2,6-dichlorobenzyl)oxy)-N-(pyridin-3-yl)benzamide (pH 7.4, 37°C) [Li 2019]; 0.00074 mM for 2-((2-chloro-5-fluorobenzyl)oxy)-N-(pyridin-3-yl)benzamide (pH 7.4, 37°C) [Li 2019]; 0.00074 mM for 2-((5-fluoro-2-methylbenzyl)oxy)-N-(pyridin-3-yl)benzamide (pH 7.4, 37°C) [Li 2019]; 0.00088 mM for 2-((2-ethylbenzyl)oxy)-N-(pyridin-3-yl)benzamide (pH 7.4, 37°C) [Li 2019]; 0.00089 mM for 2-((2,6-dimethylbenzyl)oxy)-N-(pyridin-3-yl)benzamide (pH 7.4, 37°C) [Li 2019]; 0.00099 mM for 2-((2,5-dichlorobenzyl)oxy)-N-(pyridin-3-yl)benzamide (pH 7.4, 37°C) [Li 2019]; 0.0011 mM for 2-((2-chlorobenzyl)oxy)-N-(pyridin-3-yl)benzamide (pH 7.4, 37°C) [Li 2019]; 0.0011 mM for 2-((5-chloro-2-methylbenzyl)oxy)-N-(pyridin-3-yl)benzamide (pH 7.4, 37°C) [Li 2019]; 0.0013 mM for 2-((2-(4-chlorobutoxy)benzyl)oxy)-N-(pyridin-3-yl)benzamide (pH 7.4, 37°C) [Li 2019]
IC50 in Homo sapiens: 0.0014 mM for 2-((3-chlorobenzyl)oxy)-N-(pyridin-3-yl)benzamide (pH 7.4, 37°C) [Li 2019]; 0.0015 mM for 2-((2-chloro-6-fluorobenzyl)oxy)-N-(pyridin-3-yl)benzamide (pH 7.4, 37°C) [Li 2019]; 0.0015 mM for 2-((2-methylbenzyl)oxy)-N-(pyridin-3-yl)benzamide (pH 7.4, 37°C) [Li 2019]; 0.0016 mM for 2-((3-fluorobenzyl)oxy)-N-(pyridin-3-yl)benzamide (pH 7.4, 37°C) [Li 2019]; 0.0017 mM for 2-[2-[(2-methylphenyl)methoxy]phenyl][1,3]oxazolo[5,4-b]pyridine (pH 7.4, 37°C) [Li 2019]; 0.0021 mM for N-(pyridin-3-yl)-2-((2-(trifluoromethyl)benzyl)oxy)benzamide (pH 7.4, 37°C) [Li 2019]; 0.0021 mM for N-[(4-bromophenyl)methyl]-2-[4-[(2-phenylethyl)sulfamoyl]phenoxy]acetamide (pH 7.4, 37°C) [Li 2019]; 0.0028 mM for 2-((2,5-dimethoxybenzyl)oxy)-N-(pyridin-3-yl)benzamide (pH 7.4, 37°C) [Li 2019]; 0.0031 mM for 2-((3-chloro-2-fluorobenzyl)oxy)-N-(pyridin-3-yl)benzamide (pH 7.4, 37°C) [Li 2019]; 0.0032 mM for 2-(benzyloxy)-N-(pyridin-3-yl)benzamide (pH 7.4, 37°C) [Li 2019]; 0.0035 mM for 2-((2-fluorobenzyl)oxy)-N-(pyridin-3-yl)benzamide (pH 7.4, 37°C) [Li 2019]; 0.0038 mM for 2-((3-chloro-2-methylbenzyl)oxy)-N-(pyridin-3-yl)benzamide (pH 7.4, 37°C) [Li 2019]; 0.0041 mM for 2-((5-chloro-2-(3-methoxypropoxy)benzyl)oxy)-N-(pyridin-3-yl)benzamide (pH 7.4, 37°C) [Li 2019]; 0.0116 mM for 2-((5-chloro-2-(2-methoxyethoxy)benzyl)oxy)-N-(pyridin-3-yl)benzamide (pH 7.4, 37°C) [Li 2019]; 0.0117 mM for 2-(benzyloxy)-N-(pyridin-2-yl)benzamide (pH 7.4, 37°C) [Li 2019]; 0.0253 mM for 2-[[2-((5-(3-(2-amino-2-oxoethyl)-5-methoxy-2-methyl-1H-indol-1-yl)pentyl)oxy)benzyl]oxy]-N-(pyridin-3-yl)benzamide (pH 7.4, 37°C) [Gong 2016]; 0.0265 mM for 2-[[2-(3-(3-(2-amino-2-oxoethyl)-5-methoxy-2-methyl-1H-indol-1-yl)propoxy)benzyl]oxy]-N-(pyridin-3-yl)benzamide (pH 7.4, 37°C) [Gong 2016]; 0.0287 mM for 2-[[2-((6-(3-(2-amino-2-oxoethyl)-5-methoxy-2-methyl-1H-indol-1-yl)hexyl)oxy)benzyl]oxy]-N-(pyridin-3-yl)benzamide (pH 7.4, 37°C) [Gong 2016]; 0.0617 mM for 2-[[2-(4-(3-(2-amino-2-oxoethyl)-5-methoxy-2-methyl-1H-indol-1-yl)butoxy)benzyl]oxy]-N-(pyridin-3-yl)benzamide (pH 7.4, 37°C) [Gong 2016]
KM in Homo sapiens: 0.00538 mM for C8-ceramide (isoform SMS1, in 50 mM TrisHCl (pH 7.4), at 22°C) [Chen 2013]; 0.005549 mM for C8-ceramide (isoform SMS1, in 50 mM TrisHCl (pH 7.4), at 22°C) [Chen 2013]; 0.006277 mM for C6-ceramide (isoform SMS2, in 50 mM TrisHCl (pH 7.4), at 22°C) [Chen 2013]; 0.007235 mM for C6-ceramide (isoform SMS2, in 50 mM TrisHCl (pH 7.4), at 22°C) [Chen 2013]; 0.00031 mM for C17-ceramide (pH 7.5, 23°C) [Adachi 2017]

References:
[Vivekananda 2001] Vivekananda, J.; Smith, D.; King, R.J. Sphingomyelin metabolites inhibit sphingomyelin synthase and CTP:phosphocholine cytidylyltransferase (2001), Am. J. Physiol., 281, L98-L107.
[Albi 2005] Albi, E.; La Porta, C.A.; Cataldi, S.; Magni, M.V. Nuclear sphingomyelin-synthase and protein kinase C delta in melanoma cells (2005), Arch. Biochem. Biophys., 438, 156-161.
[Huitema 2004] Huitema, K.; van den Dikkenberg, J.; Brouwers, J.F.H.M.; Holthuis, J.C.M. Identification of a family of animal sphingomyelin synthases (2004), EMBO J., 23, 33-44.
[Meng 2004] Meng, A.; Luberto, C.; Meier, P.; Bai, A.; Yang, X.; Hannun, Y.A.; Zhou, D. Sphingomyelin synthase as a potential target for D609-induced apoptosis in U937 human monocytic leukemia cells (2004), Exp. Cell Res., 292, 385-392.
[Luberto 1998] Luberto, C.; Hannun, Y.A. Sphingomyelin synthase, a potential regulator of intracellular levels of ceramide and diacylglycerol during SV40 transformation. Does sphingomyelin synthase account for the putative phosphatidylcholine-specific phospholipase C? (1998), J. Biol. Chem., 273, 14550-14559.
[Yamaoka 2004] Yamaoka, S.; Miyaji, M.; Kitano, T.; Umehara, H.; Okazaki, T. Expression cloning of a human cDNA restoring sphingomyelin synthesis and cell growth in sphingomyelin synthase-defective lymphoid cells (2004), J. Biol. Chem., 279, 18688-18693.
[Tafesse 2006] Tafesse, F.G.; Ternes, P.; Holthuis, J.C. The multigenic sphingomyelin synthase family (2006), J. Biol. Chem., 281, 29421-29425.
[Hailemariam 2008] Hailemariam, T.K.; Huan, C.; Liu, J.; Li, Z.; Roman, C.; Kalbfeisch, M.; Bui, H.H.; Peake, D.A.; Kuo, M.; Cao, G.; Wadgaonkar, R.; Jiang, X. Sphingomyelin synthase 2 deficiency attenuates NFkappaB activation (2008), Arterioscler. Thromb. Vasc. Biol., 28, 1519-1526.
[Separovic 2007] Separovic, D.; Hanada, K.; Maitah, M.Y.; Nagy, B.; Hang, I.; Tainsky, M.A.; Kraniak, J.M.; Bielawski, J. Sphingomyelin synthase 1 suppresses ceramide production and apoptosis post-photodamage (2007), Biochem. Biophys. Res. Commun., 358, 196-202.
[Villani 2008] Villani, M.; Subathra, M.; Im, Y.B.; Choi, Y.; Signorelli, P.; Del Poeta, M.; Luberto, C. Sphingomyelin synthases regulate production of diacylglycerol at the Golgi (2008), Biochem. J., 414, 31-41.
[Li 2007] Li, Z.; Hailemariam, T.K.; Zhou, H.; Li, Y.; Duckworth, D.C.; Peake, D.A.; Zhang, Y.; Kuo, M.S.; Cao, G.; Jiang, X.C. Inhibition of sphingomyelin synthase (SMS) affects intracellular sphingomyelin accumulation and plasma membrane lipid organization (2007), Biochim. Biophys. Acta, 1771, 1186-1194.
[Yeang 2008] Yeang, C.; Varshney, S.; Wang, R.; Zhang, Y.; Ye, D.; Jiang, X.C. The domain responsible for sphingomyelin synthase (SMS) activity (2008), Biochim. Biophys. Acta, 1781, 610-617.
[Separovic 2008] Separovic, D.; Semaan, L.; Tarca, A.L.; Awad Maitah, M.Y.; Hanada, K.; Bielawski, J.; Villani, M.; Luberto, C. Suppression of sphingomyelin synthase 1 by small interference RNA is associated with enhanced ceramide production and apoptosis after photodamage (2008), Exp. Cell Res., 314, 1860-1868.
[Jin 2008] Jin, Z.X.; Huang, C.R.; Dong, L.; Goda, S.; Kawanami, T.; Sawaki, T.; Sakai, T.; Tong, X.P.; Masaki, Y.; Fukushima, T.; Tanaka, M.; Mimori, T.; Tojo, H.; Bloom, E.T.; Okazaki, T.; Umehara, H. Impaired TCR signaling through dysfunction of lipid rafts in sphingomyelin synthase 1 (SMS1)-knockdown T cells (2008), Int. Immunol., 20, 1427-1437.
[Tafesse 2007] Tafesse, F.G.; Huitema, K.; Hermansson, M.; van der Poel, S.; van den Dikkenberg, J.; Uphoff, A.; Somerharju, P.; Holthuis, J.C. Both sphingomyelin synthases SMS1 and SMS2 are required for sphingomyelin homeostasis and growth in human HeLa cells (2007), J. Biol. Chem., 282, 17537-17547.
[Tani 2009] Tani, M.; Kuge, O. Sphingomyelin synthase 2 is palmitoylated at the COOH-terminal tail, which is involved in its localization in plasma membranes (2009), Biochem. Biophys. Res. Commun., 381, 328-332.
[Vacaru 2009] Vacaru, A.M.; Tafesse, F.G.; Ternes, P.; Kondylis, V.; Hermansson, M.; Brouwers, J.F.; Somerharju, P.; Rabouille, C.; Holthuis, J.C. Sphingomyelin synthase-related protein SMSr controls ceramide homeostasis in the ER (2009), J. Cell Biol., 185, 1013-1027.
[Ding 2008] Ding, T.; Li, Z.; Hailemariam, T.; Mukherjee, S.; Maxfield, F.; Wu, M.; Jiang, X. SMS overexpression and knockdown: Impact on cellular sphingomyelin and diacylglycerol metabolism, and cell apoptosis (2008), J. Lipid Res., 49, 376-385.
[Ternes 2009] Ternes, P.; Brouwers, J.F.; van den Dikkenberg, J.; Holthuis, J.C. Sphingomyelin synthase SMS2 displays dual activity as ceramide phosphoethanolamine synthase (2009), J. Lipid Res., 50, 2270-2277.
[Chen 2013] Chen, Y.; Yurek, D.A.; Yu, L.; Wang, H.; Ehsani, M.E.; Qian, Y.W.; Konrad, R.J.; Jiang, X.C.; Kuo, M.S.; Cao, G.; Wang, J. Development of a quantitative biochemical and cellular sphingomyelin synthase assay using mass spectrometry (2013), Anal. Biochem., 438, 61-66.
[Burns 2013] Burns, T.A.; Subathra, M.; Signorelli, P.; Choi, Y.; Yang, X.; Wang, Y.; Villani, M.; Bhalla, K.; Zhou, D.; Luberto, C. Sphingomyelin synthase 1 activity is regulated by the BCR-ABL oncogene (2013), J. Lipid Res., 54, 794-805.
[Zhao 2012] Zhao, Y.R.; Dong, J.B.; Li, Y.; Wu, M.P. Sphingomyelin synthase 2 over-expression induces expression of aortic inflammatory biomarkers and decreases circulating EPCs in ApoE KO mice (2012), Life Sci., 90, 867-873.
[Yeang 2011] Yeang, C.; Ding, T.; Chirico, W.J.; Jiang, X.C. Subcellular targeting domains of sphingomyelin synthase 1 and 2 (2011), Nutr. Metab., 8, 89.
[Qureshi 2010] Qureshi, A.; Subathra, M.; Grey, A.; Schey, K.; Del Poeta, M.; Luberto, C. Role of sphingomyelin synthase in controlling the antimicrobial activity of neutrophils against Cryptococcus neoformans (2010), PLoS ONE, 5, e15587.
[Subathra 2011] Subathra, M.; Qureshi, A.; Luberto, C. Sphingomyelin synthases regulate protein trafficking and secretion (2011), PLoS ONE, 6, e23644.
[Barcelo-Coblijn 2011] Barcelo-Coblijn, G.; Martin, M.L.; de Almeida, R.F.; Noguera-Salva, M.A.; Marcilla-Etxenike, A.; Guardiola-Serrano, F.; Lueth, A.; Kleuser, B.; Halver, J.E.; Escriba, P.V. Sphingomyelin and sphingomyelin synthase (SMS) in the malignant transformation of glioma cells and in 2-hydroxyoleic acid therapy (2011), Proc. Natl. Acad. Sci. USA, 108, 19569-19574.
[Piotto 2014] Piotto, S.; Concilio, S.; Bianchino, E.; Iannelli, P.; Lopez, D.J.; Teres, S.; Ibarguren, M.; Barcelo-Coblijn, G.; Martin, M.L.; Guardiola-Serrano, F.; Alonso-Sande, M.; Funari, S.S.; Busquets, X.; Escriba, P.V. Differential effect of 2-hydroxyoleic acid enantiomers on protein (sphingomyelin synthase) and lipid (membrane) targets (2014), Biochim. Biophys. Acta, 1838, 1628-1637.
[Li 2015] Li, Y.L.; Qi, X.Y.; Jiang, H.; Deng, X.D.; Dong, Y.P.; Ding, T.B.; Zhou, L.; Men, P.; Chu, Y.; Wang, R.X.; Jiang, X.C.; Ye, D.Y. Discovery, synthesis and biological evaluation of 2-(4-(N-phenethylsulfamoyl)phenoxy)acetamides (SAPAs) as novel sphingomyelin synthase 1 inhibitors (2015), Bioorg. Med. Chem., 23, 6173-6184.
[Hu 2013] Hu, S.; Ding, Y.; Song, D.; Chen, Q.; Yan, N. Construction and identification of RNA interference vector of human sphingomyelin synthase (2013), Fudan Univ. J. Med. Sci., 40, 584-588.
[Thomaseth 2013] Thomaseth, C.; Weber, P.; Hamm, T.; Kashima, K.; Radde, N. Modeling sphingomyelin synthase 1 driven reaction at the Golgi apparatus can explain data by inclusion of a positive feedback mechanism (2013), J. Theor. Biol., 337, 174-180.
[Hsiao 2013] Hsiao, J.H.; Fu, Y.; Hill, A.F.; Halliday, G.M.; Kim, W.S. Elevation in sphingomyelin synthase activity is associated with increases in amyloid-beta peptide generation (2013), PLoS ONE, 8, e74016.
[Yukawa 2020] Yukawa, T.; Nakahata, T.; Okamoto, R.; Ishichi, Y.; Miyamoto, Y.; Nishimura, S.; Oikawa, T.; Kubo, K.; Adachi, R.; Satomi, Y.; Nakakariya, M.; Amano, N.; Kamaura, M.; Matsunaga, N. Discovery of 1,8-naphthyridin-2-one derivative as a potent and selective sphingomyelin synthase 2 inhibitor (2020), Bioorg. Med. Chem., 28, 115376 .
[Adachi 2017] Adachi, R.; Ogawa, K.; Matsumoto, S.; Satou, T.; Tanaka, Y.; Sakamoto, J.; Nakahata, T.; Okamoto, R.; Kamaura, M.; Kawamoto, T. Discovery and characterization of selective human sphingomyelin synthase 2 inhibitors (2017), Eur. J. Med. Chem., 136, 283-293 .
[Li 2019] Li, Y.; Huang, T.; Lou, B.; Ye, D.; Qi, X.; Li, X.; Hu, S.; Ding, T.; Chen, Y.; Cao, Y.; Mo, M.; Dong, J.; Wei, M.; Chu, Y.; Li, H.; Jiang, X.; Cheng, N.; Zhou, L. Discovery, synthesis and anti-atherosclerotic activities of a novel selective sphingomyelin synthase 2 inhibitor (2019), Eur. J. Med. Chem., 163, 864-882 .
[Zhang 2018] Zhang, P.; Hua, L.; Hou, H.; Du, X.; He, Z.; Liu, M.; Hu, X.; Yan, N. Sphingomyelin synthase 2 promotes H2O2-induced endothelial dysfunction by activating the Wnt/beta-catenin signaling pathway (2018), Int. J. Mol. Med., 42, 3344-3354 .
[Gong 2016] Gong, H.; Zhou, L.; Ye, D.; Gao, X.; Li, Y.; Qi, X.; Chu, Y. Novel dual inhibitors of secretory phospholipase A2 and sphingomyelin synthase Design, synthesis and evaluation (2016), Lett. Drug Des. Discov., 13, 1025-1032 .
[Li 2020] Li, X.; Luo, T.; Li, H.; Yan, N. Sphingomyelin synthase 2 participate in the regulation of sperm motility and apoptosis (2020), Molecules, 25, 4231 .